# adenine:NAD+ oxidoreductase
KEGG reaction R12987

## Equation
Adenine + NAD+ + H2O <=> 8-Hydroxyadenine + NADH + H+

## Compounds
  H2O (C00001, H2O)
  NAD+ (C00003, C21H28N7O14P2)
  NADH (C00004, C21H29N7O14P2)
  H+ (C00080, H)
  Adenine (C00147, C5H5N5)
  8-Hydroxyadenine (C22499, C5H5N5O)

## Substrate-product pairs
  Adenine / 8-Hydroxyadenine (RC00143)

## Pathways
  Purine metabolism (map00230)

## Enzymes
  xanthine dehydrogenase (EC 1.17.1.4)

## Orthologs
  xanthine dehydrogenase/oxidase (XDH, K00106): human XDH; Arabidopsis XDH1, XDH2
